Glycolysis in Pseudothermotoga lettingae (strain ATCC BAA-301 / DSM 14385 / NBRC 107922 / TMO) (Thermotoga lettingae)

Class: Carbohydrate degradation

Sub-pathway: pyruvate from D-glyceraldehyde 3-phosphate
Step 2 of 5: Phosphoglycerate kinase, gene pgk (Tlet_0997), UniProt A8F5X9, EC 2.7.2.3
  (2R)-3-phosphoglycerate + ATP = (2R)-3-phospho-glyceroyl phosphate + ADP [RHEA:14801]
  Location: Cytoplasm
  Evidence for the pathway: by sequence model
